# EDN1 mutation
KEGG variant 1906v1, Homo sapiens
Type: Loss of function
Gene: EDN1  endothelin-1 isoform 1 preproprotein

Variations
mutations; OmimVar: 131240

Networks
Hormone/cytokine signaling (nt06325)

Diseases
Auriculocondylar syndrome (H01884)

References
Gordon CT et al. Mutations in endothelin 1 cause recessive auriculocondylar syndrome and dominant isolated question-mark ears. Am J Hum Genet 93:1118-25 (2013) doi:10.1016/j.ajhg.2013.10.023
